Left side:
- (9Z)-octadecenoate [oleate]: CHEBI:30823; formula C18H33O2, charge -1; SMILES CCCCCCCC/C=C\CCCCCCCC(=O)[O-]
- ATP [ATP(4−)]: CHEBI:30616; formula C10H12N5O13P3, charge -4; SMILES Nc1ncnc2c1ncn2[C@@H]1O[C@H](COP(=O)([O-])OP(=O)([O-])OP(=O)([O-])[O-])[C@@H](O)[C@H]1O
- CoA [coenzyme A(4−)]: CHEBI:57287; formula C21H32N7O16P3S, charge -4; SMILES CC(C)(COP(=O)([O-])OP(=O)([O-])OC[C@H]1O[C@@H](n2cnc3c(N)ncnc32)[C@H](O)[C@@H]1OP(=O)([O-])[O-])[C@@H](O)C(=O)NCCC(=O)NCCS
Right side:
- (9Z)-octadecenoyl-CoA [oleoyl-CoA(4−)]: CHEBI:57387; formula C39H64N7O17P3S, charge -4; SMILES CCCCCCCC/C=C\CCCCCCCC(=O)SCCNC(=O)CCNC(=O)[C@H](O)C(C)(C)COP(=O)([O-])OP(=O)([O-])OC[C@H]1O[C@@H](n2cnc3c(N)ncnc32)[C@H](O)[C@@H]1OP(=O)([O-])[O-]
- AMP [adenosine 5'-monophosphate(2−)]: CHEBI:456215; formula C10H12N5O7P, charge -2; SMILES Nc1ncnc2c1ncn2[C@@H]1O[C@H](COP(=O)([O-])[O-])[C@@H](O)[C@H]1O
- diphosphate [diphosphate(3−)]: CHEBI:33019; formula HO7P2, charge -3; SMILES O=P([O-])([O-])OP(=O)([O-])O
Reaction SMILES (left to right): CCCCCCCC/C=C\CCCCCCCC(=O)[O-].NC1=NC=NC2=C1N=CN2[C@@H]1O[C@H](COP(=O)([O-])OP(=O)([O-])OP(=O)([O-])[O-])[C@@H](O)[C@H]1O.CC(C)(COP(=O)([O-])OP(=O)([O-])OC[C@H]1O[C@@H](N2C=NC3=C2N=CN=C3N)[C@H](O)[C@@H]1OP(=O)([O-])[O-])[C@@H](O)C(=O)NCCC(=O)NCCS>>CCCCCCCC/C=C\CCCCCCCC(=O)SCCNC(=O)CCNC(=O)[C@H](O)C(C)(C)COP(=O)([O-])OP(=O)([O-])OC[C@H]1O[C@@H](N2C=NC3=C2N=CN=C3N)[C@H](O)[C@@H]1OP(=O)([O-])[O-].NC1=NC=NC2=C1N=CN2[C@@H]1O[C@H](COP(=O)([O-])[O-])[C@@H](O)[C@H]1O.O=P([O-])([O-])OP(=O)([O-])O
Status: approved, chemically balanced.

Enzymes curated in Swiss-Prot (50 proteins, 14 organisms):
- Arabidopsis thaliana (Mouse-ear cress): 4CLL5, Peroxisomal OPC-8:0-CoA ligase 1 (Q84P21; physiological direction left-to-right; experimental; PMID:16963437, PMID:18267944); 4CLL9, 4-coumarate--CoA ligase-like 9 (Q84P23; physiological direction left-to-right; experimental; PMID:18267944); LACS7, Long chain acyl-CoA synthetase 7, peroxisomal (Q8LKS5; physiological direction left-to-right; experimental; PMID:12366803); LACS6, Long chain acyl-CoA synthetase 6, peroxisomal (Q8LPS1; physiological direction left-to-right; experimental; PMID:12366803); 4CLL7, 4-coumarate--CoA ligase-like 7 (Q9M0X9; physiological direction left-to-right; experimental; PMID:18267944)
- Escherichia coli (strain K12): fadD, Long-chain-fatty-acid--CoA ligase (P69451; physiological direction left-to-right; experimental; PMID:15213221)
- Homo sapiens (Human): SLC27A2, Long-chain fatty acid transport protein 2 (O14975; physiological direction left-to-right; experimental; PMID:22022213); ACSL4, Long-chain-fatty-acid--CoA ligase 4 (O60488; physiological direction left-to-right; by similarity); ACSL3, Fatty acid CoA ligase Acsl3 (O95573; physiological direction left-to-right; by similarity); ACSL1, Long-chain-fatty-acid--CoA ligase 1 (P33121; physiological direction left-to-right; experimental; PMID:21242590); ACSBG2, Long-chain-fatty-acid--CoA ligase ACSBG2 (Q5FVE4; physiological direction left-to-right; experimental; PMID:16762313); SLC27A3, Long-chain fatty acid transport protein 3 (Q5K4L6; physiological direction left-to-right; experimental; PMID:23936004); SLC27A4, Long-chain fatty acid transport protein 4 (Q6P1M0; physiological direction left-to-right; experimental; PMID:22022213); ACSBG1, Long-chain-fatty-acid--CoA ligase ACSBG1 (Q96GR2; physiological direction left-to-right; experimental; PMID:12975357); ACSL6, Long-chain-fatty-acid--CoA ligase 6 (Q9UKU0; physiological direction left-to-right; experimental; PMID:10548543); ACSL5, Long-chain-fatty-acid--CoA ligase 5 (Q9ULC5; physiological direction left-to-right; experimental; PMID:33191500); SLC27A6, Long-chain fatty acid transport protein 6 (Q9Y2P4; physiological direction left-to-right; by similarity)
- Mus musculus (Mouse): Slc27a6, Long-chain fatty acid transport protein 6 (E9Q9W4; physiological direction left-to-right; experimental; PMID:15699031); Slc27a2, Long-chain fatty acid transport protein 2 (O35488; physiological direction left-to-right; experimental; PMID:15699031); Slc27a3, Long-chain fatty acid transport protein 3 (O88561; physiological direction left-to-right; by similarity); Acsl1, Long-chain-fatty-acid--CoA ligase 1 (P41216; physiological direction left-to-right; experimental; PMID:33485846, PMID:21245374); Acsbg2, Long-chain-fatty-acid--CoA ligase ACSBG2 (Q2XU92; physiological direction left-to-right; by similarity); Acsl5, Long-chain-fatty-acid--CoA ligase 5 (Q8JZR0; physiological direction left-to-right; by similarity); Slc27a4, Long-chain fatty acid transport protein 4 (Q91VE0; physiological direction left-to-right; experimental; PMID:15699031); Acsl6, Long-chain-fatty-acid--CoA ligase 6 (Q91WC3; physiological direction left-to-right; by similarity); Acsbg1, Long-chain-fatty-acid--CoA ligase ACSBG1 (Q99PU5; physiological direction left-to-right; by similarity); Acsl3, Fatty acid CoA ligase Acsl3 (Q9CZW4; physiological direction left-to-right; by similarity); Acsl4, Long-chain-fatty-acid--CoA ligase 4 (Q9QUJ7; physiological direction left-to-right; by similarity)
- Mycobacterium avium: mig, Medium-chain acyl-CoA ligase Mig (O33855; physiological direction left-to-right; experimental; PMID:11690636)
- Mycobacterium tuberculosis (strain ATCC 25618 / H37Rv): fadD6, Medium/long-chain-fatty-acid--CoA ligase FadD6 (O05307; physiological direction left-to-right; experimental; PMID:15984864, PMID:25490545)
- Rattus norvegicus (Rat): Acsbg2, Long-chain-fatty-acid--CoA ligase ACSBG2 (A1L1K7; physiological direction left-to-right; by similarity); Acsl4, Long-chain-fatty-acid--CoA ligase 4 (O35547; physiological direction left-to-right; experimental; PMID:28209804, PMID:9096315); Acsl5, Long-chain-fatty-acid--CoA ligase 5 (O88813; physiological direction left-to-right; experimental; PMID:28209804, PMID:9722683); Acsl1, Long-chain-fatty-acid--CoA ligase 1 (P18163; physiological direction left-to-right; by similarity); Acsl6, Long-chain-fatty-acid--CoA ligase 6 (P33124; physiological direction left-to-right; experimental; PMID:15683247); Slc27a2, Long-chain fatty acid transport protein 2 (P97524; physiological direction left-to-right; by similarity); Acsl3, Fatty acid CoA ligase Acsl3 (Q63151; physiological direction left-to-right; experimental; PMID:15683247, PMID:8663269); Acsbg1, Long-chain-fatty-acid--CoA ligase ACSBG1 (Q924N5; physiological direction left-to-right; experimental; PMID:11381125)
- Saccharomyces cerevisiae (strain ATCC 204508 / S288c) (Baker's yeast): FAA1, Long-chain-fatty-acid--CoA ligase 1 (P30624; physiological direction left-to-right; experimental; PMID:11477098, PMID:8206942); FAA3, Long-chain-fatty-acid--CoA ligase 3 (P39002; physiological direction left-to-right; experimental; PMID:8206942); FAA2, Long-chain-fatty-acid--CoA ligase 2 (P39518; physiological direction left-to-right; experimental; PMID:8206942); FAA4, Long-chain-fatty-acid--CoA ligase 4 (P47912; physiological direction left-to-right; experimental; PMID:11477098)
- Bos taurus (Bovine): ACSBG1, Long-chain-fatty-acid--CoA ligase ACSBG1 (Q2KHW5; physiological direction left-to-right; by similarity)
- Cavia porcellus (Guinea pig): ACSL1, Long-chain-fatty-acid--CoA ligase 1 (Q9JID6; physiological direction left-to-right; by similarity)
- Gallus gallus (Chicken): ACSBG2, Long-chain-fatty-acid--CoA ligase ACSBG2 (Q5ZKR7; physiological direction left-to-right; by similarity)
- Macaca fascicularis (Crab-eating macaque) (Cynomolgus monkey): SLC27A4, Long-chain fatty acid transport protein 4 (Q4R3Y4; physiological direction left-to-right; by similarity); ACSBG1, Long-chain-fatty-acid--CoA ligase ACSBG1 (Q4R4P9; physiological direction left-to-right; by similarity)
- Pongo abelii (Sumatran orangutan) (Pongo pygmaeus abelii): ACSL3, Fatty acid CoA ligase Acsl3 (Q5R668; physiological direction left-to-right; by similarity); SLC27A4, Long-chain fatty acid transport protein 4 (Q5RDY4; physiological direction left-to-right; by similarity)
- Xenopus laevis (African clawed frog): acsbg2, Long-chain-fatty-acid--CoA ligase ACSBG2 (Q7ZYC4; physiological direction left-to-right; by similarity)

Literature: PMID:15213221, PMID:34602568, PMID:12366803, PMID:9722683, PMID:21242590, PMID:16762313, PMID:25490545, PMID:10548543, PMID:18267944, PMID:22022213, PMID:16963437, PMID:8206942, PMID:15699031, PMID:23936004

These participants make up RHEA:33607: (9Z)-octadecenoate + ATP + CoA = (9Z)-octadecenoyl-CoA + AMP + diphosphate
Gene Ontology function: GO:0004467 long-chain fatty acid-CoA ligase activity
Specific form of: a long-chain fatty acid + ATP + CoA = a long-chain fatty acyl-CoA + AMP + diphosphate (RHEA:15421)
